Graphical Abstract: A potential metabolic-epigenetic regulatory axis driving rapid muscle growth in broilers
Integrative analysis of CUT&Tag-seq and RNA-seq reveals widespread H3K27ac upregulation associated with the activation of muscle-growth-related transcriptional programs in broiler breast muscle. Ganxian Cai, et al. Poult Sci. 2026 Jun;105(6). PMC13010918, F1

Graphical Abstract: A potential metabolic-epigenetic regulatory axis driving rapid muscle growth in broilers. High metabolizable energy intake in broilers leads to elevated intracellular acetyl-CoA concentrations. This expanded acetyl-CoA pool serves as a substrate for the histone acetyltransferase complex (e.g., p300), which is recruited by specific transcription factors (SIX1 and MEF2B) to muscle-growth-related loci, facilitating H3K27ac deposition that activates key signaling pathways (e.g., mTOR, MAPK, TGF-β), thereby promoting rapid breast muscle growth

Possible Homo sapiens genes, matched automatically to the figure's text: MTOR, SIX1, MEF2B, H1-0, H1-1, H1-2, H1-3, H1-4, H1-5, H1-6, H1-7, H1-8, H1-10, H2AB1, H2AJ, H2AZ2, H2AX, MACROH2A1, MACROH2A2, H2AZ1, H2AC1, H2AC6, H2AC7, H2AC12, H2AC14, H2AC21, H2AC20, H2AC25, H2BC1, H2BC3, H2BC5, H2BC9, H2BC11, H2BC12, H2BC13, H2BC14, H2BC15, H2BC17, H2BC18, H2BC19P, H2BC20P, H2BC21, H2BC26, H2BC12L, H2BW2, H2BW1, H3-4, H3-5, H4C7, EP300, MAPK1, MAPK3, MAPK11, MAPK12, MAPK13, MAPK14, MAPK8, MAPK9, MAPK10, BORCS8-MEF2B, ERVK-9, ERVK-11, ERVK-19
